Organism: Bos taurus
Type: enzyme
General function: Amino acid transport and metabolism

Associated metabolites:
Zinc

Protein: Carboxypeptidase A1 (Pancreatic) (gene CPA1, UniProt A6H6Y4, BMDBP01042)